Ortholog: LIX1-like protein
KEGG ortholog K16673
Symbol: LIX1L

Pathways:
  Hippo signaling pathway - fly (map04391)

Genes in model organisms:
  Homo sapiens (human): LIX1L
  Mus musculus (house mouse): Lix1l
  Drosophila melanogaster (fruit fly): lft
  Rattus norvegicus (rat): Lix1l
  Danio rerio (zebrafish): lix1l

References:
  Mao Y et al. Drosophila lowfat, a novel modulator of Fat signaling. Development 136:3223-33 (2009) doi:10.1242/dev.036152
